Candicidin biosynthesis: steps and enzymes across species

Class: Antibiotic biosynthesis. Curated in 3 organisms.

Members:
- Probable aminodeoxychorismate synthase, chloroplastic (EC 2.6.1.85), 1 protein: chorismate + L-glutamine = 4-amino-4-deoxychorismate + L-glutamate
- Aminodeoxychorismate synthase, chloroplastic (EC 2.6.1.85), 1 protein: chorismate + L-glutamine = 4-amino-4-deoxychorismate + L-glutamate
- Protein Y, 1 protein
- Probable cadicidin biosynthesis thioesterase (EC 3.1.2.-), 1 protein
- Aminodeoxychorismate synthase (EC 2.6.1.85), 1 protein: chorismate + L-glutamine = 4-amino-4-deoxychorismate + L-glutamate
